Reaction: 4'-methoxy, 2,6,7-trihydroxyisoflavone = 4'-methoxy, 6,7-dihydroxyisoflavone
Not balanced or not checked.
Compounds:
- 4'-methoxy, 2,6,7-trihydroxyisoflavone (MNXM484617; seedM:cpd28838)
- 4'-methoxy, 6,7-dihydroxyisoflavone (MNXM484618; seedM:cpd28839)

The same reaction in each source database:
- ModelSEED: 4'-methoxy, 2,6,7-trihydroxyisoflavone = 4'-methoxy, 6,7-dihydroxyisoflavone

Names: 2-hydroxyisoflavone dehydratase; RXN2GG-5230.c
EC numbers: 4.2.1.-
Source identifiers: ModelSEED rxn28822
MetaNetX MNXR178542
